Pathway: 2-deoxy-D-ribose 1-phosphate degradation
Organism: Clostridium kluyveri (strain NBRC 12016)

Class: Carbohydrate degradation

Sub-pathway: D-glyceraldehyde 3-phosphate and acetaldehyde from 2-deoxy-alpha-D-ribose 1-phosphate
Step 1 of 2: Phosphopentomutase, gene deoB (CKR_1139), UniProt B9E115, EC 5.4.2.7
  2-deoxy-alpha-D-ribose 1-phosphate = 2-deoxy-D-ribose 5-phosphate [RHEA:27658]
  alpha-D-ribose 1-phosphate = D-ribose 5-phosphate [RHEA:18793]
  Cofactors: Mn(2+)
  Location: Cytoplasm
  Function: Isomerase that catalyzes the conversion of deoxy-ribose 1-phosphate (dRib-1-P) and ribose 1-phosphate (Rib-1-P) to deoxy-ribose 5-phosphate (dRib-5-P) and ribose 5-phosphate (Rib-5-P), respectively.
  Evidence for the pathway: by sequence model
Step 2 of 2: Deoxyribose-phosphate aldolase, gene deoC (CKR_2469), UniProt B9E4U5, EC 4.1.2.4
  2-deoxy-D-ribose 5-phosphate = D-glyceraldehyde 3-phosphate + acetaldehyde [RHEA:12821]
  Location: Cytoplasm
  Function: Catalyzes a reversible aldol reaction between acetaldehyde and D-glyceraldehyde 3-phosphate to generate 2-deoxy-D-ribose 5-phosphate.
  Evidence for the pathway: by sequence model
